Possible Homo sapiens genes, matched automatically to the figure's text: NOD2, BPI, TLR4, TOLLIP

Caption: Schematic diagrams of small intestine mucosa in normal and infected intestines. (A) Normal intestinal mucosa, including the epithelial layer with the associated brush border, tight junctions, mucosa, and the microbiota. There are small cells at the intestinal crypts (Paneth cells) that secrete large amounts of antimicrobial peptides (defensins). A large M cell with a closely associated phagocyte is also shown. Even during the resting state some of these entrocytes express the cytoplasmic microbial pattern recognition receptors (PRR) (i.e., NOD2). (B) Infected intestinal mucosa. A typical diseased intestinal epithelium during bacterial insult is shown. On the left side (cells labeled A to C) an M cell (cell A) takes up S. enterica serovar Typhimurium after the bacterium injects its effectors through the type III secretion system (TTSS), leading to the formation of a Salmonella-containing vacuole (SCV) and eventual host cell death. Cell death liberates the bacteria, which can invade the incoming phagocytes. For a neighboring cell (cell C) the key events of the host cell response are shown, which includes LPS activation of a surface pattern recognition receptor (TLR4), leading to MyD88-dependent activation of NF-κB and basolateral release of IL-8 (CXCL8). At the same time the intracellular pattern recognition receptor, NOD2, recognizes a bacterial peptidoglycan (PG) derivative and triggers a pathway that culminates in NF-κB activation. The epithelial cells also secrete the PMN chemoattractant hepoxilin A3 (HXA3) at the apical surface, resulting in an influx of neutrophils into the mucosa and lumen from the underlying vascular bed. On the right side (cells D and E) EPEC and V. cholerae infection is shown. Cell D loosens the brush border and tight junction due to the bacterial effectors secreted by the type III secretion system. In the case of cell E the result is almost same, but the outcome is due to a toxin secreted by V. cholerae. FA, fatty acid.
Paper: Bacteria in the Intestine, Helpful Residents or Enemies from Within?  . Geraldine O. Canny, et al. Infect Immun. 2008 Aug;76(8):3360-3373. PMC2493210, FIG. 1
Pathway figure: Schematic diagrams of small intestine mucosa in normal and infected intestines
